small subunit ribosomal protein S7
KEGG ortholog K02992
Symbol: RP-S7, MRPS7, rpsG

[Pathways]
- Ribosome (map03010)

[Diseases]
- Combined oxidative phosphorylation deficiency (H00891)

[Functional classification]
- KEGG Orthology (KO) > Brite Hierarchies > Protein families: genetic information processing > Ribosome
- Ribosome > Ribosomal proteins > Mitochondria/ Chloroplast > Small subunit
- Ribosome > Ribosomal proteins > Bacteria > Small subunit
- Ribosome > Ribosomal proteins > Archaea > Small subunit
- Ribosomal proteins [br01610.html] > Ribosomal proteins in prokaryotes and eukaryotes

[Genes in model organisms]
- Homo sapiens (human): MRPS7
- Mus musculus (house mouse): Mrps7
- Drosophila melanogaster (fruit fly): mRpS7
- Caenorhabditis elegans (nematode): mrps-7
- Saccharomyces cerevisiae (budding yeast): RSM7
- Arabidopsis thaliana (thale cress): AT2G07696, rps7
- Escherichia coli K-12 MG1655: rpsG
- Bacillus subtilis subsp. subtilis 168: rpsG
- Rattus norvegicus (rat): Mrps7
- Danio rerio (zebrafish): mrps7
- Schizosaccharomyces pombe (fission yeast): rsm7
- Oryza sativa japonica (Japanese rice): 107278968, 107280672, 107281766, 107282054, 112937968, 112938705, 112938758, rps7
- Mycobacterium tuberculosis H37Rv: rpsG
- Pseudomonas aeruginosa PAO1: rpsG
- Synechocystis sp. PCC 6803: rps7

[Cross-references]
- COG: COG0049
- GO: 0005763 0022627

[References]
- Schaub RE and Hayes CS. Deletion of the RluD pseudouridine synthase promotes SsrA peptide tagging of ribosomal protein S7. Mol Microbiol 79:331-41 (2011) doi:10.1111/j.1365-2958.2010.07467.x
